Class: enzyme

Members:
- CYP3A4: CYP3A4 (cytochrome P450 family 3 subfamily A member 4)
- CYP3A5: CYP3A5 (cytochrome P450 family 3 subfamily A member 5)
- CYP3A7: CYP3A7 (cytochrome P450 family 3 subfamily A member 7)
- CYP3A43: CYP3A43 (cytochrome P450 family 3 subfamily A member 43)

Target family: CYP3 family